Tetrahydrofolate interconversion in Nitrosomonas eutropha (strain DSM 101675 / C91 / Nm57)

Class: One-carbon metabolism

Member: Bifunctional protein FolD, gene folD (Neut_1607), UniProt Q0AFN2, EC 1.5.1.5, 3.5.4.9
  (6R)-5,10-methylene-5,6,7,8-tetrahydrofolate + NADP(+) = (6R)-5,10-methenyltetrahydrofolate + NADPH [RHEA:22812]
  (6R)-5,10-methenyltetrahydrofolate + H2O = (6R)-10-formyltetrahydrofolate + H(+) [RHEA:23700]
  Function: Catalyzes the oxidation of 5,10-methylenetetrahydrofolate to 5,10-methenyltetrahydrofolate and then the hydrolysis of 5,10-methenyltetrahydrofolate to 10-formyltetrahydrofolate.
  Evidence for the pathway: by sequence model
Member: Serine hydroxymethyltransferase, gene glyA (Neut_1552), UniProt Q0AFT6, EC 2.1.2.1
  (6R)-5,10-methylene-5,6,7,8-tetrahydrofolate + glycine + H2O = (6S)-5,6,7,8-tetrahydrofolate + L-serine [RHEA:15481]
  Cofactors: pyridoxal 5'-phosphate
  Location: Cytoplasm
  Function: Catalyzes the reversible interconversion of serine and glycine with tetrahydrofolate (THF) serving as the one-carbon carrier. This reaction serves as the major source of one-carbon groups required for the biosynthesis of purines, thymidylate, methionine, and other important biomolecules. Also exhibits THF-independent aldolase activity toward beta-hydroxyamino acids, producing glycine and aldehydes, via a retro-aldol mechanism.
  Evidence for the pathway: by sequence model
